Organism: Pseudomonas aeruginosa PAO1
Location: Cytoplasmic
General function: metabolic process
Specific function: oxidoreductase activity

Protein: probable short-chain dehydrogenase (PA3106)